A pathway in Bos taurus.

How the pathway is wired (the order is not curated; it follows the arrows of the diagram):
1. KIT {Ub} leads to KIT {Ub}
2. SHC1 {P} leads to GRB2
3. GRB2 leads to PTPN11 {P}
4. GRB2 leads to SOS1
5. PTPN11 {P} leads to GAB2 {P}
6. GAB2 {P} leads to PIK3R1 {P}
7. SOS1 leads to HRAS {GTP}
8. HRAS {GTP} leads to RAF1 {P}
9. RAF1 {P} leads to MAP2K1 {P} (dashed line; Activation of RAF induces the phosphorylation and activation of MEKs)
10. MAP2K1 {P} leads to MAPK14 {P} + MAPK8 {P} (dashed line)
11. BTK {P} leads to PLCG1 {P} (dashed line)
12. PLCG1 {P} leads to PRKCB + PRKCA (dashed line)
13. TEC leads to DOK1 {P}
14. DOK1 {P} leads to INPP5D
15. DOK1 {P} leads to CRKL
16. DOK1 {P} leads to PLCG1 {P}
17. CRKL leads to PIK3R1 {P} + CBL {P}
18. JAK2 {P} leads to STAT3 {P} + STAT1 {P} + STAT5A {P} (dashed line)
19. STAT3 {P} leads to STAT3 (dashed line)
20. SOCS1 leads to GRB2
21. SOCS1 leads to VAV1 {P}
22. SOCS6 leads to GRB2
23. GRB10 leads to AKT1 {P}
24. AKT1 {P} leads to BAD + FOXO3
25. AKT1 {P} leads to MAPT {P} (dashed line)
26. MAPT {P} leads to RPS6KB1 {P} (dashed line)
27. STAT1 {P} leads to STAT1 (dashed line)
28. Phospholipase D leads to PRKCB (dashed line)
29. LYN leads to DOK1 {P}
30. PTPN6 leads to KIT {Ub}
31. CRK {P} leads to PIK3R1 {P}
32. STAT5B leads to STAT5A
33. STAT5A leads to STAT5A (dashed line)
34. CBL {P} leads to PIK3R1 {P}
35. PIK3R2 leads to AKT1 {P} (dashed line)
36. MAP2K2 {P} leads to MAPK1 {P} (dashed line)
37. RPS6KA1 leads to RPS6 (dashed line)
38. RPS6KA3 {P} leads to RPS6KB1 (dashed line)
39. MAPK3 {P} leads to MAPK1 (dashed line)
40. EP300 leads to MITF
41. MITF -> SNAI2 RNA (transcription/translation) (this step -> SNAI1 RNA (transcription/translation))
42. MITF -> JUNB RNA (transcription/translation) (this step -> BCL2 RNA (transcription/translation))
43. MITF -> TBX2 RNA (transcription/translation)
44. RPS6KA1 leads to MITF
45. MAPK3 leads to MITF

Also drawn, without a connecting line: MAPK8

Members (59): RPS6KA1, RPS6KA3, AKT1, DOK1, CRK, EP300, KITLG, KIT, VAV1, FOS, GAB2, TEC, BCL2, MAP2K2, GRB7, SHC1, SH2B2, FYN, CRKL, SNAI2, JAK2, TBX2, PIK3R2, STAT5B, SOCS1, PLCG1, SNAI1, BTK, GRB10, LYN, MATK, PTPN6, CBL, SOCS6, RPS6, MAPT, SOS1, RAF1, MAP2K1, INPP5D, STAT3, STAT1, MAPK1, FOXO3, GRB2, MAPK3, PTPN11, RPS6KB1, STAT5A, JUNB, PRKCA, BAD, PRKCB, MAPK8, MAPK14, PIK3R1, SRC, MITF, HRAS

This is the pathway: Kit receptor signaling pathway
Organism: Bos taurus. WikiPathways WP1004.
This pathway was inferred from Homo sapiens pathway WP304 with a 97.0% conversion rate.
Classified as: Stem Cell Factor signaling pathway; cytokine mediated signaling pathway

Kit is a cytokine receptor that belongs to the type III receptor tyrosine kinase family. It is structurally similar to platelet-derived growth factor recpetors (PDGFRs), colony stimulating factor-1 receptor and fms-like tyrosine kinase. Kit signaling is plays important role in a number of physiological processes including erythropoiesis, lymphopoiesis, mast cell development and function, megakaryopoiesis, gametogenesis and melanogenesis. Sequence alterations in the c-kit gene are found to be associated with different cancers including hematopoietic malignancies, gastrointestinal stromal tumors, germ cell tumors, small-cell lung cancer and pancreatic cancer. The primary ligand for kit receptor is stem cell factor (SCF). It is also known as Kit ligand, steel factor or mast cell growth factor. SCF is a glycosylated, non-covalent homodimer. Alternative splicing and proteolytic cleavage results in soluble and membrane bound forms of the protein. that binds to two KIT monomers. Binding of SCF to KIT results in the dimerization of the receptor and its autophsphorylation. The residues that are known to get phosphorylated upon ligand binding include Tyr568, Tyr570, Tyr703, Tyr721, Tyr730, Tyr823, Tyr 900 and Tyr936. Signaling events downstream of the KIT receptor are well studied. Among the signaling cascades that are activated are the Ras/Raf/MEK/MAPK and the PI3K/AKT/RPS6K pathways. KIT stimulation is also known to activate the JAK/STAT and PLC/PKC signaling pathways. Among the other key proteins that are regulated by KIT are the kinases BTK, TEC, LYN, SRC, FYN and JNK. Regulation of KIT receptor tyrosine kinase occurs through many mechanisms. Activated KIT receptors are degraded via CBL, a E3 ubiquitin-protein ligase. CBL induces the degradation of the receptor via the proteasome or lysosome. KIT can also be dephosphorylated and inactivated by the protein tyrosine phosphatase Shp1. Also, activation of protein kinase C results in a negative feedback loop, wherein it phosphorylates specific serine residues leading to the inactivation of KIT. 
  
Please access this pathway at NetSlim database.

If you use this pathway, please cite the following paper:
Kandasamy, K., Mohan, S. S., Raju, R., Keerthikumar, S., Kumar, G. S. S., Venugopal, A. K., Telikicherla, D., Navarro, J. D., Mathivanan, S., Pecquet, C., Gollapudi, S. K., Tattikota, S. G., Mohan, S., Padhukasahasram, H., Subbannayya, Y., Goel, R., Jacob, H. K. C., Zhong, J., Sekhar, R., Nanjappa, V., Balakrishnan, L., Subbaiah, R., Ramachandra, Y. L., Rahiman, B. A., Prasad, T. S. K., Lin, J., Houtman, J. C. D., Desiderio, S., Renauld, J., Constantinescu, S. N., Ohara, O., Hirano, T., Kubo, M., Singh, S., Khatri, P., Draghici, S., Bader, G. D., Sander, C., Leonard, W. J. and Pandey, A. (2010). NetPath: A public resource of curated signal transduction pathways.  Genome Biology . 11:R3.

Diagram labels: Kit Receptor Signaling Pathway; LEGEND; Protein; mRNA; Enzyme complex; Protein-protein interaction; Leads to through unknown mechanism; Positive regulation of gene expression; Negative regulation of gene expression; Auto catalysis; Acetylation; Deacetylation; Phosphorylation; Dephosphorylation; Sumoylation; Desumoylation; Ubiquitination; Deubiquitination; Methylation; Demethylation; Palmitoylation; Proteolytic cleavage; Inhibition; Transport; Induced catalysis; Translocation; Plasma membrane; Cytoplasm; Extracellular; Endosome; Endoplasmic reticulum; Golgi apparatus; Mitochondrion; Nucleus
References:
- Kandasamy K et al. (2010) NetPath: a public resource of curated signal transduction pathways. Genome Biol. PMID 20067622